ZK 119010
Homo sapiens, Comparative Toxicogenomics Database, MeSH C071554

ZK 119010 results in decreased activity of protein:
- STS (PMID 12413846)
